Cela3b
Organism: Mus musculus
Protein name: Chymotrypsin-like elastase family member 3B

Receptors in cell-cell communication lists:
- Chrm3 (Muscarinic acetylcholine receptor M3): listed by Cain 2020, OmniPath ligrecextra